CYP27B1: pathway-derived functional interactions
Reactome functional interaction network. Organism: Homo sapiens.

- CYP27B1 is acted on by [catalysis] FDX1.
- CYP27B1 is acted on by [expression control] EP300, ETS1, JUN, NFIC, POU2F1, SP1, WT1.